# MOCO_RNA_motif regulon

Organism: Shewanella frigidimarina NCIMB 400
Source: RegPrecise 3
Regulator type: RNA regulatory element
Size: 7 genes in 1 operons
Method: comparative genomics reconstruction; positions are relative to the first gene's start codon

Regulated operons:
Operon moaA-moaC-moaD-moaE-modA-modB-modC
  Element: ATCTGACGGTTCTCC... at -86 (score 90.8)
  moaA (Sfri_0082): Molybdenum cofactor biosynthesis protein MoaA
  moaC (Sfri_0083): Molybdenum cofactor biosynthesis protein MoaC
  moaD (Sfri_0084): Molybdenum cofactor biosynthesis protein MoaD
  moaE (Sfri_0085): Molybdenum cofactor biosynthesis protein MoaE
  modA (Sfri_0086): Molybdenum ABC transporter, periplasmic molybdenum-binding protein ModA (TC 3.A.1.8.1)
  modB (Sfri_0087): Molybdenum ABC transporter, permease protein (TC 3.A.1.8.1)
  modC (Sfri_0088): Molybdenum ABC transporter, ATP-binding protein (TC 3.A.1.8.1)

Biological process: Molybdopterin biosynthesis; Molybdenum homeostasis
Effector: Molybdenum
Regulator family: RF01055
Regulog: MOCO_RNA_motif - Shewanellaceae
